RHEA:65980: previtamin D3 + hnu = tachysterol 3

Left side:
- previtamin D3: CHEBI:8403; formula C27H44O, charge 0; SMILES CC1=C(/C=C\C2=CCC[C@]3(C)[C@@H]([C@H](C)CCCC(C)C)CC[C@@H]23)C[C@@H](O)CC1
- hnu [photon]: CHEBI:30212
Right side:
- tachysterol 3: CHEBI:166835; formula C27H44O, charge 0; SMILES CC1=C(/C=C/C2=CCC[C@]3(C)[C@@H]([C@H](C)CCCC(C)C)CC[C@@H]23)C[C@@H](O)CC1
Reaction SMILES (left to right): [H][C@@]12CC[C@]([H])([C@H](C)CCCC(C)C)[C@@]1(C)CCC=C2/C=C\C1=C(C)CC[C@H](O)C1>>[H][C@@]12CC[C@]([H])([C@H](C)CCCC(C)C)[C@@]1(C)CCC=C2/C=C/C1=C(C)CC[C@H](O)C1
Status: approved, chemically balanced.
Comment: This reaction can occur spontaneously. It occurs in the presence of UV light.

Literature: PMID:10876100
